Mineralization models: (a) Schematic representation of the physicochemical model of calcification in corals, illustrating the pathway of ionic species and CO2 transport through calicoblastic cells, image adopted from Allemand et al
Building like a Coral—Parallelized, Multiscale Biofabrication. Asma Rehman, et al. Adv Mater. 2026 Feb 25;38(17). PMC13003918, F4

Mineralization models: (a) Schematic representation of the physicochemical model of calcification in corals, illustrating the pathway of ionic species and CO2 transport through calicoblastic cells, image adopted from Allemand et al. [27]; (b) schematic representation of the biological model of calcification in corals, illustrating the formation and expulsion of intracellular vesicles and nucleation of crystalline calcium carbonate (CCC) in extracellular calcifying fluid, image adopted from Sun et al. [144]; (c,d) crystal growth by physicochemically dominated process and biologically dominated process respectively, adopted with permission from Drake et al. [3]
